Gene set: CHANG_AZA-DC_DN
Species: Arabidopsis thaliana
Database: PlantGSEA
Description: Aza-dC downregulated (TableS1 PubmedID:15516340)
Collection: Literature

Genes (52):
AT5G17820, MYC2, ERF4, AT4G27280, PHO1, HSPRO2, GDPD2, LTI78, CZF1, AT5G23240, AT4G11320, PRP3, AT3G47070, AT3G01190, CAF1a, FSD1, KIN1, ERF104, AT1G29670, KIN2, EDA4, AT1G61890, AT3G62040, ERD7, ERD10,
CYP708A2, PCC1, CML37, DYL1, MLP34, AT4G22610, AT1G11960, AGP3, ERD4, RAV2, AT1G05250, AT1G78020, PHT1;2, AT3G12710, OEP6, CA1, AT4G29780, STZ, AT5G11070, EXO70A1, AT4G18280, AT4G14060, AT1G30870, GCL1, GER3,
SQD2, AT3G62550
